Transport reactions in Lacticaseibacillus casei BL23 (part 1 of 2)
Subsystem of Koduru2022 - Lactobacillus casei BL23 (BioModels MODEL2210190002), a genome-scale metabolic model of Lacticaseibacillus casei BL23. It holds 170 reactions and 131 genes.

1. L-2-hydroxyisocaproate transport (H+ symport) (2HXICT6)
   L-2-hydroxyisocaproate [cytoplasm] + H+ [cytoplasm] ⇌ L-2-hydroxyisocaproate [extracellular] + H+ [extracellular]

2. 2-methylbutanal transport (2MBALtr)
   2-Methylbutanal [cytoplasm] ⇌ 2-Methylbutanal [extracellular]

3. 2-methylbutanoic acid transport (H-symport) (2MBAt6)
   2-methyl butanoic acid [cytoplasm] + H+ [cytoplasm] ⇌ 2-methyl butanoic acid [extracellular] + H+ [extracellular]

4. 2-methylbutanol transport (2MBOLt)
   2-methylbutanol [cytoplasm] ⇌ 2-methylbutanol [extracellular]

5. 2-methylpropanoic acid transport (H-symport) (2MPAt6)
   2-methylpropanoic acid [cytoplasm] + H+ [cytoplasm] ⇌ 2-methylpropanoic acid [extracellular] + H+ [extracellular]

6. 3-methylbutanal transport (3MBALt)
   3-methylbutanal [cytoplasm] ⇌ 3-methylbutanal [extracellular]

7. 3-methylbutanoic acid transport (H-symport) (3MBAt6)
   3-methylbutanoic acid [cytoplasm] + H+ [cytoplasm] ⇌ 3-methylbutanoic acid [extracellular] + H+ [extracellular]

8. 3-methylbutanol transport (3MBOLt)
   3-methylbutanol [cytoplasm] ⇌ 3-methylbutanol [extracellular]

9. acetaldehyde reversible transport (ACALDt)
   Acetaldehyde [extracellular] ⇌ Acetaldehyde [cytoplasm]

10. N-acetylgalactosamine transport via PEP:Pyr PTS (ACGALpts), EC 2.7.1.69
   N-Acetyl-D-galactosamine [extracellular] + Phosphoenolpyruvate [cytoplasm] → N-acetylgalactosamine 6-phosphate [cytoplasm] + Pyruvate [cytoplasm]
   Genes: COBRAProtein43 and COBRAProtein44 and COBRAProtein45 and COBRAProtein42 and COBRAProtein41

11. pyruvate reversible transport via proton symport (PYRt2)
   H+ [extracellular] + Pyruvate [extracellular] ⇌ H+ [cytoplasm] + Pyruvate [cytoplasm]

12. arbutin transport via PEP Pyr PTS (ARBTpts), EC 2.7.1.69
   Arbutin [extracellular] + Phosphoenolpyruvate [cytoplasm] ⇌ Arbutin 6-phosphate [cytoplasm] + Pyruvate [cytoplasm]
   Genes: COBRAProtein41

13. D glucosamine transport via PEP Pyr PTS (GAMpts), EC 2.7.1.69
   D-Glucosamine [extracellular] + Phosphoenolpyruvate [cytoplasm] ⇌ D-Glucosamine 6-phosphate [cytoplasm] + Pyruvate [cytoplasm]
   Genes: COBRAProtein41

14. N-Acetyl-D-glucosamine transport via PEP:Pyr PTS (ACGAMpts), EC 2.7.1.69
   N-Acetyl-D-glucosamine [extracellular] + Phosphoenolpyruvate [cytoplasm] → N-Acetyl-D-glucosamine 6-phosphate [cytoplasm] + Pyruvate [cytoplasm]
   Genes: (COBRAProtein47 and COBRAProtein42 and COBRAProtein41) or (COBRAProtein42 and COBRAProtein41)

15. acetate transport in/out via proton symport (ACt6)
   Acetate [extracellular] + H+ [extracellular] ⇌ Acetate [cytoplasm] + H+ [cytoplasm]

16. Acetoin ABC transporter (ACTNabc)
   (R)-Acetoin [extracellular] + ATP [cytoplasm] + H2O [cytoplasm] → (R)-Acetoin [cytoplasm] + ADP [cytoplasm] + H+ [cytoplasm] + Phosphate [cytoplasm]
   Genes: COBRAProtein60

17. (R)-acetoin diffusion (ACTNdiff)
   (R)-Acetoin [extracellular] ⇌ (R)-Acetoin [cytoplasm]

18. D alanine transport inout via proton symport (ALA_Dt6)
   D-Alanine [extracellular] + H+ [extracellular] ⇌ D-Alanine [cytoplasm] + H+ [cytoplasm]
   Genes: COBRAProtein73 or COBRAProtein84

19. L alanine transport inout via proton symport (ALA_Lt6)
   L-Alanine [extracellular] + H+ [extracellular] ⇌ L-Alanine [cytoplasm] + H+ [cytoplasm]

20. L-arabinoase extracellular transport (ARAB-Lt)
   L-Arabinose [extracellular] ⇌ L-Arabinose [cytoplasm]
   Genes: COBRAProtein94

21. L-arginine transport in via proton symport (ARGt2)
   L-Arginine [extracellular] + H+ [extracellular] ⇌ L-Arginine [cytoplasm] + H+ [cytoplasm]

22. L-asparagine transport in via proton symport (ASNt2)
   L-Asparagine [extracellular] + H+ [extracellular] ⇌ L-Asparagine [cytoplasm] + H+ [cytoplasm]

23. L-aspartate transport in via proton symport (ASPt2)
   L-Aspartate [extracellular] + H+ [extracellular] ⇌ L-Aspartate [cytoplasm] + H+ [cytoplasm]

24. (R,R)-butanediol transport in/out via diffusion reversible (BTDt1-RR)
   (R,R)-2,3-Butanediol [cytoplasm] ⇌ (R,R)-2,3-Butanediol [extracellular]

25. Biotin uptake (BTNt2)
   Biotin [extracellular] + H+ [extracellular] → Biotin [cytoplasm] + H+ [cytoplasm]

26. benzaldehyde transport (BZALt)
   Benzaldehyde [cytoplasm] ⇌ Benzaldehyde [extracellular]

27. cellobiose transport via PEP:Pyr PTS (CELBpts), EC 2.7.1.69
   cellobiose [extracellular] + Phosphoenolpyruvate [cytoplasm] → 6-Phospho-beta-D-glucosyl-(1,4)-D-glucose [cytoplasm] + Pyruvate [cytoplasm]
   Genes: (COBRAProtein135 or COBRAProtein128 or COBRAProtein130 or COBRAProtein132 or COBRAProtein127) and COBRAProtein134 and (COBRAProtein131 or COBRAProtein126 or COBRAProtein129 or COBRAProtein133) and COBRAProtein42 and COBRAProtein41

28. choline transport via ABC system (CHLabc)
   ATP [cytoplasm] + Choline [extracellular] + H2O [cytoplasm] → ADP [cytoplasm] + Choline [cytoplasm] + H+ [cytoplasm] + Phosphate [cytoplasm]
   Genes: COBRAProtein138 and COBRAProtein137

29. Citrate/lactate exchange (CITLACap)
   Citrate [extracellular] + L-Lactate [cytoplasm] → Citrate [cytoplasm] + L-Lactate [extracellular]

30. citrate transport in/out via proton symport (CITt6)
   Citrate [extracellular] + H+ [extracellular] ⇌ Citrate [cytoplasm] + H+ [cytoplasm]
   Genes: COBRAProtein145

31. CO2 transport out via diffusion (CO2tr)
   CO2 [extracellular] ⇌ CO2 [cytoplasm]

32. cytosine transport in/out via proton symporter (CSNt6)
   Cytosine [extracellular] + H+ [extracellular] ⇌ Cytosine [cytoplasm] + H+ [cytoplasm]
   Genes: COBRAProtein146

33. L-cysteine transport in via proton symport (CYSt2)
   L-Cysteine [extracellular] + H+ [extracellular] ⇌ L-Cysteine [cytoplasm] + H+ [cytoplasm]

34. Dihydroxyacetone transport via facilitated diffusion (DHAt)
   Dihydroxyacetone [extracellular] ⇌ Dihydroxyacetone [cytoplasm]
   Genes: COBRAProtein171

35. diacetyl diffusion (DIACTt)
   Diacetyl [cytoplasm] ⇌ Diacetyl [extracellular]

36. D-lactate transport via proton symport (D-LACt2)
   H+ [extracellular] + D-Lactate [extracellular] ⇌ H+ [cytoplasm] + D-Lactate [cytoplasm]

37. deoxyribose transport in via proton symporter (DRIBt2)
   Deoxyribose [extracellular] + H+ [extracellular] → Deoxyribose [cytoplasm] + H+ [cytoplasm]

38. ethanol transport in/out via diffusion (ETOHt1)
   Ethanol [extracellular] ⇌ Ethanol [cytoplasm]

39. iron II transport via ABC system (FE2abc)
   ATP [cytoplasm] + Fe2 [extracellular] + H2O [cytoplasm] → ADP [cytoplasm] + Fe2 [cytoplasm] + H+ [cytoplasm] + Phosphate [cytoplasm]
   Genes: COBRAProtein203

40. folate transport via proton simport (FOLt)
   Folate [extracellular] + H+ [extracellular] ⇌ Folate [cytoplasm] + H+ [cytoplasm]
   Genes: COBRAProtein211

41. formate transport in via proton symport (FORt)
   Formate [extracellular] + H+ [extracellular] ⇌ Formate [cytoplasm] + H+ [cytoplasm]

42. D-fructose transport via PEP:Pyr PTS (FRUpts), EC 2.7.1.69
   D-Fructose [extracellular] + Phosphoenolpyruvate [cytoplasm] → D-Fructose 1-phosphate [cytoplasm] + Pyruvate [cytoplasm]
   Genes: (((COBRAProtein214 or COBRAProtein216) and (((COBRAProtein212 or COBRAProtein217 or COBRAProtein134 or COBRAProtein222) and (COBRAProtein220 or COBRAProtein218 or COBRAProtein213)) or COBRAProtein215)) or COBRAProtein221) and COBRAProtein42 and COBRAProtein41 and COBRAProtein219

43. L-fucose transport via proton symport (FUCt)
   L-Fucose [extracellular] + H+ [extracellular] ⇌ L-Fucose [cytoplasm] + H+ [cytoplasm]

44. 4-aminobutyrate transport in/out via proton symport (GABAt6)
   4-Aminobutanoate [extracellular] + H+ [extracellular] ⇌ 4-Aminobutanoate [cytoplasm] + H+ [cytoplasm]
   Genes: COBRAProtein232

45. Galactitol transport via PEP:Pyr PTS (GALTpts), EC 2.7.1.69
   Galactitol [extracellular] + Phosphoenolpyruvate [cytoplasm] → Galactitol 1-phosphate [cytoplasm] + Pyruvate [cytoplasm]
   Genes: (COBRAProtein244 or COBRAProtein246 or COBRAProtein241) and COBRAProtein243 and (COBRAProtein242 or COBRAProtein245) and COBRAProtein42 and COBRAProtein41

46. D-gluconate transport via proton symport (GLCNt2)
   D-Gluconate [extracellular] + H+ [extracellular] ⇌ D-Gluconate [cytoplasm] + H+ [cytoplasm]
   Genes: COBRAProtein255

47. D-glucose transport via PEP:Pyr PTS (GLCpts), EC 2.7.1.69
   D-Glucose [extracellular] + Phosphoenolpyruvate [cytoplasm] → D-Glucose 6-phosphate [cytoplasm] + Pyruvate [cytoplasm]
   Genes: (COBRAProtein47 and COBRAProtein42 and COBRAProtein41) or (COBRAProtein42 and COBRAProtein41)

48. L glutamine transport via proton symport (GLNt6)
   L-Glutamine [extracellular] + H+ [extracellular] ⇌ L-Glutamine [cytoplasm] + H+ [cytoplasm]

49. L-glutamine transport via ABC system (GLNabc), EC 3.6.3.21
   ATP [cytoplasm] + L-Glutamine [extracellular] + H2O [cytoplasm] → ADP [cytoplasm] + L-Glutamine [cytoplasm] + H+ [cytoplasm] + Phosphate [cytoplasm]
   Genes: (COBRAProtein270 and COBRAProtein269) or (COBRAProtein263 and COBRAProtein262 and COBRAProtein261) or (COBRAProtein265 and COBRAProtein264) or (COBRAProtein268 and COBRAProtein267 and COBRAProtein251 and COBRAProtein266)

50. L glutamate transport via proton symport (GLUt6)
   L-Glutamate [extracellular] + H+ [extracellular] ⇌ L-Glutamate [cytoplasm] + H+ [cytoplasm]

51. L glutamate transport via ABC system (GLUabc), EC 3.6.3.21
   ATP [cytoplasm] + L-Glutamate [extracellular] + H2O [cytoplasm] → ADP [cytoplasm] + L-Glutamate [cytoplasm] + H+ [cytoplasm] + Phosphate [cytoplasm]
   Genes: COBRAProtein265 or COBRAProtein279

52. glycine betaine transport via ABC system (GLYBabc)
   ATP [cytoplasm] + Glycine betaine [extracellular] + H2O [cytoplasm] → ADP [cytoplasm] + Glycine betaine [cytoplasm] + H+ [cytoplasm] + Phosphate [cytoplasm]
   Genes: COBRAProtein138 and COBRAProtein137

53. glycolate transport via proton symport (GLYCLTt2r)
   Glycolate [extracellular] + H+ [extracellular] ⇌ Glycolate [cytoplasm] + H+ [cytoplasm]

54. Glycerol-3-phosphate transport via ABC system (GLYCPabc)
   ATP [cytoplasm] + sn-Glycerol 3-phosphate [extracellular] + H2O [cytoplasm] → ADP [cytoplasm] + sn-Glycerol 3-phosphate [cytoplasm] + H+ [cytoplasm] + Phosphate [cytoplasm]
   Genes: COBRAProtein287 or COBRAProtein286

55. glycerol transport via uniport (facilitated diffusion) (GLYCt1)
   Glycerol [extracellular] → Glycerol [cytoplasm]
   Genes: COBRAProtein288 or COBRAProtein171

56. glycine transport inout via proton symport (GLYt6)
   Glycine [extracellular] + H+ [extracellular] ⇌ Glycine [cytoplasm] + H+ [cytoplasm]
   Genes: COBRAProtein293 or COBRAProtein294 or COBRAProtein292

57. guanine transport in via proton symport (GUAt2)
   Guanine [extracellular] + H+ [extracellular] → Guanine [cytoplasm] + H+ [cytoplasm]
   Genes: COBRAProtein309

58. H2O transport via diffusion (H2Ot5)
   H2O [extracellular] ⇌ H2O [cytoplasm]

59. L-histidine transport in via proton symport (HISt6)
   H+ [extracellular] + L-Histidine [extracellular] ⇌ H+ [cytoplasm] + L-Histidine [cytoplasm]

60. hydroxyphenyl lactate transport (H symport) (HPLACt6)
   (R)-3-(4-Hydroxyphenyl)lactate [cytoplasm] + H+ [cytoplasm] ⇌ (R)-3-(4-Hydroxyphenyl)lactate [extracellular] + H+ [extracellular]

61. hypoxanthine transport in via proton symport (HXANt2)
   H+ [extracellular] + Hypoxanthine [extracellular] → H+ [cytoplasm] + Hypoxanthine [cytoplasm]
   Genes: COBRAProtein309

62. L-isoleucine transport via ABC system (ILEabc)
   ATP [cytoplasm] + H2O [cytoplasm] + L-Isoleucine [extracellular] → ADP [cytoplasm] + H+ [cytoplasm] + L-Isoleucine [cytoplasm] + Phosphate [cytoplasm]
   Genes: COBRAProtein268 and COBRAProtein269

63. L-isoeucine transport in/out via proton symport (ILEt6)
   H+ [extracellular] + L-Isoleucine [extracellular] ⇌ H+ [cytoplasm] + L-Isoleucine [cytoplasm]
   Genes: COBRAProtein329

64. imidazole lactate transport (H+ symport) (IMLACt6)
   H+ [cytoplasm] + imidazole lactate [cytoplasm] ⇌ H+ [extracellular] + imidazole lactate [extracellular]

65. indolelactate diffusion (INDLACt)
   Indolelactate [cytoplasm] → Indolelactate [extracellular]

66. inosine transport in via proton symport (INSt2r)
   H+ [extracellular] + Inosine [extracellular] ⇌ H+ [cytoplasm] + Inosine [cytoplasm]

67. L-leucine transport via ABC system (LEUabc)
   ATP [cytoplasm] + H2O [cytoplasm] + L-Leucine [extracellular] → ADP [cytoplasm] + H+ [cytoplasm] + L-Leucine [cytoplasm] + Phosphate [cytoplasm]
   Genes: COBRAProtein268 and COBRAProtein269

68. L-leucine transport in/out via proton symport (LEUt6)
   H+ [extracellular] + L-Leucine [extracellular] ⇌ H+ [cytoplasm] + L-Leucine [cytoplasm]
   Genes: COBRAProtein329

69. L-lactate reversible transport via proton symport (L-LACt2)
   H+ [cytoplasm] + L-Lactate [cytoplasm] → H+ [extracellular] + L-Lactate [extracellular]

70. L-lysine transport in/out via proton symport (LYSt6)
   H+ [extracellular] + L-Lysine [extracellular] ⇌ H+ [cytoplasm] + L-Lysine [cytoplasm]
   Genes: COBRAProtein346

71. Malate/Lactate exchange (MALLACap), EC 4.1.1.101
   L-Lactate [cytoplasm] + L-Malate [extracellular] → L-Lactate [extracellular] + L-Malate [cytoplasm]
   Genes: COBRAProtein352

72. malate symporter (MALt6)
   H+ [extracellular] + L-Malate [extracellular] → H+ [cytoplasm] + L-Malate [cytoplasm]
   Genes: COBRAProtein352

73. D-mannose transport via PEP:Pyr PTS (MANpts), EC 2.7.1.69
   D-Mannose [extracellular] + Phosphoenolpyruvate [cytoplasm] → D-Mannose 6-phosphate [cytoplasm] + Pyruvate [cytoplasm]
   Genes: COBRAProtein362 and COBRAProtein361 and COBRAProtein42 and COBRAProtein41

74. melibiose transport in via symport (MELIBt2)
   H+ [extracellular] + Melibiose [extracellular] → H+ [cytoplasm] + Melibiose [cytoplasm]

75. L-methionine transport via ABC system (METabc)
   ATP [cytoplasm] + H2O [cytoplasm] + L-Methionine [extracellular] → ADP [cytoplasm] + H+ [cytoplasm] + L-Methionine [cytoplasm] + Phosphate [cytoplasm]
   Genes: COBRAProtein366

76. L-methionine transport in via proton symport (METt6)
   H+ [extracellular] + L-Methionine [extracellular] ⇌ H+ [cytoplasm] + L-Methionine [cytoplasm]

77. manganese transport via ABC system (MNabc), EC 3.6.3.35
   ATP [cytoplasm] + H2O [cytoplasm] + Mn2+ [extracellular] → ADP [cytoplasm] + H+ [cytoplasm] + Mn2+ [cytoplasm] + Phosphate [cytoplasm]
   Genes: COBRAProtein372 or COBRAProtein373 or COBRAProtein374

78. Nicotinic acid uptake (NACUP)
   Nicotinate [extracellular] → Nicotinate [cytoplasm]

79. sodium transport out via proton antiport (NAt3)
   H+ [extracellular] + Sodium [cytoplasm] → H+ [cytoplasm] + Sodium [extracellular]
   Genes: COBRAProtein386 or COBRAProtein387

80. ammonia transport via diffusion (NH4t)
   Ammonium [extracellular] ⇌ Ammonium [cytoplasm]
   Genes: COBRAProtein389

81. nitrate transport via ABC system (NO3abc)
   ATP [cytoplasm] + H2O [cytoplasm] + Nitrate [extracellular] → ADP [cytoplasm] + H+ [cytoplasm] + Nitrate [cytoplasm] + Phosphate [cytoplasm]
   Genes: COBRAProtein391

82. O2 transport in via diffusion (O2tr)
   O2 [extracellular] ⇌ O2 [cytoplasm]

83. para aminobenzoic acid transport (PABAt)
   4-Aminobenzoate [extracellular] ⇌ 4-Aminobenzoate [cytoplasm]

84. pyridoxin transport via proton symport (PDXt2)
   H+ [extracellular] + Pyridoxine [extracellular] → H+ [cytoplasm] + Pyridoxine [cytoplasm]

85. Phenol transport (PHENt)
   Phenol [cytoplasm] ⇌ Phenol [extracellular]

86. L-phenylalanine transport in/out via proton symport (PHEt6)
   H+ [extracellular] + L-Phenylalanine [extracellular] ⇌ H+ [cytoplasm] + L-Phenylalanine [cytoplasm]

87. phenyl lactate diffusion (PHLACt)
   Phenyl lactate [cytoplasm] → Phenyl lactate [extracellular]

88. phosphate transport via ABC system (PIabc), EC 3.6.3.27
   ATP [cytoplasm] + H2O [cytoplasm] + Phosphate [extracellular] → ADP [cytoplasm] + H+ [cytoplasm] + 2 Phosphate [cytoplasm]
   Genes: COBRAProtein432 and COBRAProtein433 and COBRAProtein434 and COBRAProtein435 and COBRAProtein436 and COBRAProtein437